Protein Arginine Methyltransferase 5 Functions via Interacting Proteins
Protein Arginine Methyltransferase 5 Functions via Interacting Proteins. Zhenzhen Liang, et al. Front Cell Dev Biol. 2021;9:725301. PMC8432624, F5

The model for PRMT5 roles in regulation of other biological functions. PRMT5 interacts with LCE1C, and LCE1C promotes the cytoplasmic retention of PRMT5 or the transport of PRMT5 from nucleus to cytoplasm through direct interaction, thereby preventing cell proliferation; The direct binding of PRMT5 and c-Myc transcriptionally inhibits the expression PTEN, p63, CDKN2C, and so on, thus promoting the proliferation of gastric cancer cells; The depletion of PRMT5 activates mTOR signaling and increase protein synthesis in hematopoietic stem cells; PRMT5 interacts directly with HOXC10, promoting the enrichment of H3R2me1 and H3R2me2s on the VEGFA promoter, and recruiting WDR5 for subsequent methylation of H3K4 on the VEGFA promoter, which eventually leads to the transcription of VEGFA and promotes angiogenesis in glioma; PRMT5 promotes the metastasis of laryngeal carcinoma by activating Wnt4/β – catenin signaling pathway; PRMT5 directly binds to CAPG, and CAPG regulate STC-1 transcription by competing with PRMT5 to enhance breast cancer metastasis; Knocking down PRMT5 could inhibit tumor growth and lung metastasis by up-regulating the expression of LKB1 and p-AMPK, and down-regulating the expression of p-mTOR; overexpressed PRMT5 promotes EMT by activating EGFR/AKT/β-catenin signaling; PRMT5 could improve SOX9 stability by dimethylating the protein, which contributes to maintain the matrix metabolic homeostasis of the chondrocytes.

Possible Homo sapiens genes, matched automatically to the figure's text: CAPG, MTOR, STC1, VEGFA, PTEN, SOX9, GAK, EGFR, CTNNB1
Possible Mus musculus genes, matched automatically to the figure's text: Capg, Mtor, Stc1, Vegfa, Pten, Myc, Sox9, Gak, Egfr, Ctnnb1
